Left side:
- hexadecanoyl-[ACP]: GENERIC:9652; reactive part O-(S-hexadecanoylpantetheine-4'-phosphoryl)-L-serine residue (CHEBI:78483)
- 2 x NADPH [NADPH(4−)]: CHEBI:57783; formula C21H26N7O17P3, charge -4; SMILES NC(=O)C1=CN([C@@H]2O[C@H](COP(=O)([O-])OP(=O)([O-])OC[C@H]3O[C@@H](n4cnc5c(N)ncnc54)[C@H](OP(=O)([O-])[O-])[C@@H]3O)[C@@H](O)[C@H]2O)C=CC1
- 2 x H(+) [hydron]: CHEBI:15378; formula H, charge 1; SMILES [H+]
Right side:
- hexadecan-1-ol: CHEBI:16125; formula C16H34O, charge 0; SMILES CCCCCCCCCCCCCCCCO
- holo-[ACP]: GENERIC:9685; reactive part O-(pantetheine-4'-phosphoryl)-L-serine residue (CHEBI:64479)
- 2 x NADP(+) [NADP(3−)]: CHEBI:58349; formula C21H25N7O17P3, charge -3; SMILES NC(=O)c1ccc[n+]([C@@H]2O[C@H](COP(=O)([O-])OP(=O)([O-])OC[C@H]3O[C@@H](n4cnc5c(N)ncnc54)[C@H](OP(=O)([O-])[O-])[C@@H]3O)[C@@H](O)[C@H]2O)c1
Reaction SMILES (left to right): *N[C@@H](COP(=O)([O-])OCC(C)(C)[C@@H](O)C(=O)NCCC(=O)NCCSC(=O)CCCCCCCCCCCCCCC)C(*)=O.NC(=O)C1=CN([C@@H]2O[C@H](COP(=O)([O-])OP(=O)([O-])OC[C@H]3O[C@@H](N4C=NC5=C4N=CN=C5N)[C@H](OP(=O)([O-])[O-])[C@@H]3O)[C@@H](O)[C@H]2O)C=CC1.NC(=O)C1=CN([C@@H]2O[C@H](COP(=O)([O-])OP(=O)([O-])OC[C@H]3O[C@@H](N4C=NC5=C4N=CN=C5N)[C@H](OP(=O)([O-])[O-])[C@@H]3O)[C@@H](O)[C@H]2O)C=CC1.[H+].[H+]>>CCCCCCCCCCCCCCCCO.*N[C@@H](COP(=O)([O-])OCC(C)(C)[C@@H](O)C(=O)NCCC(=O)NCCS)C(*)=O.NC(=O)C1=CC=C[N+]([C@@H]2O[C@H](COP(=O)([O-])OP(=O)([O-])OC[C@H]3O[C@@H](N4C=NC5=C4N=CN=C5N)[C@H](OP(=O)([O-])[O-])[C@@H]3O)[C@@H](O)[C@H]2O)=C1.NC(=O)C1=CC=C[N+]([C@@H]2O[C@H](COP(=O)([O-])OP(=O)([O-])OC[C@H]3O[C@@H](N4C=NC5=C4N=CN=C5N)[C@H](OP(=O)([O-])[O-])[C@@H]3O)[C@@H](O)[C@H]2O)=C1
Status: approved, chemically balanced.

Enzymes curated in Swiss-Prot (2 proteins, 1 organisms):
- Arabidopsis thaliana (Mouse-ear cress): FAR6, Fatty acyl-CoA reductase 6, chloroplastic (B9TSP7; physiological direction left-to-right; experimental; PMID:22166367); FAR2, Fatty acyl-CoA reductase 2, chloroplastic (Q08891; physiological direction left-to-right; experimental; PMID:21813653, PMID:27274541)

Literature: PMID:27274541

These participants make up RHEA:54328: hexadecanoyl-[ACP] + 2 NADPH + 2 H(+) = hexadecan-1-ol + holo-[ACP] + 2 NADP(+)
